homeobox protein Nkx-5
KEGG ortholog K09349
Symbol: NKX5, HMX

[Diseases]
Oculo-auricular syndrome (H01012)

[Functional classification]
KEGG Orthology (KO) > Brite Hierarchies > Protein families: genetic information processing > Transcription factors
Transcription factors > Eukaryotic type > Helix-turn-helix > Homeo domain ANTP: NKL

[Genes in model organisms]
Homo sapiens (human): HMX1, HMX2, HMX3
Mus musculus (house mouse): Hmx1, Hmx2, Hmx3
Drosophila melanogaster (fruit fly): Hmx
Caenorhabditis elegans (nematode): mls-2
Rattus norvegicus (rat): Hmx3, Hmx2, Hmx1
Danio rerio (zebrafish): hmx2, hmx3a, hmx1

[References]
Wang W et al. Hmx2 and Hmx3 homeobox genes direct development of the murine inner ear and hypothalamus and can be functionally replaced by Drosophila Hmx. Dev Cell 7:439-53 (2004) doi:10.1016/j.devcel.2004.06.016
Yoshiura K et al. Cloning, characterization, and mapping of the mouse homeobox gene Hmx1. Genomics 50:61-8 (1998) PMID:9628823
